Organism: Homo sapiens
Source: Surfaceome, subclasses

Members (12):
1. SEMA4A, SEMA4B, SEMA4C, SEMA4D, SEMA4F, SEMA4G, SEMA5A, SEMA5B, SEMA6A, SEMA6B, SEMA6C, SEMA6D

Category: Ligand;Semaphorins